Organism: Mus musculus
Source: CellChatDB v2

Ligand -> receptor pairs (+ joins subunits):
- Ghrl -> Ghsr (secreted signaling; KEGG: mmu04080; PMID 29233536)

Soluble antagonists: Leap2
Ligand-side genes: Ghrl (Appetite-regulating hormone)
Receptor genes: Ghsr (Growth hormone secretagogue receptor type 1)

Signalling family: GHRELIN signalling